MNXR145218: (2Z,4E,7E)-2-hydroxy-6-oxonona-2,4,7-triene-1,9-dioate fumarylhydrolase

Reaction: (2E)-2-hydroxypenta-2,4-dienoate + H(+) + fumarate = (2E,4Z,7E)-2-hydroxy-6-oxonona-2,4,7-trienedioate + H2O
Mass and charge balanced.
Compounds:
- (2E)-2-hydroxypenta-2,4-dienoate (MNXM1107795; chebi:60886), C5H5O3, charge -1, SMILES C=C/C=C(/O)C(=O)[O-]
- H(+) (MNXM1; mnx:PROTON), H, charge 1, SMILES [H+]
- fumarate (MNXM737340; chebi:29806), C4H2O4, charge -2, SMILES O=C([O-])/C=C/C(=O)[O-]
- (2E,4Z,7E)-2-hydroxy-6-oxonona-2,4,7-trienedioate (MNXM726883; chebi:61450), C9H6O6, charge -2, SMILES O=C([O-])/C=C/C(=O)/C=C\C=C(\O)C(=O)[O-]
- H2O (WATER; mnx:WATER), H2O, charge 0, SMILES [H]O[H]
EC numbers: 3.7.1.14 (2-hydroxy-6-oxonona-2,4-dienedioate hydrolase)

The same reaction in each source database:
- KEGG R06789 ((2Z,4E,7E)-2-hydroxy-6-oxonona-2,4,7-triene-1,9-dioate fumarylhydrolase): 2-Hydroxy-6-ketononatrienedioate + H2O <=> 2-Hydroxy-2,4-pentadienoate + Fumarate
- Rhea 25046: (2E,4Z,7E)-2-hydroxy-6-oxonona-2,4,7-trienedioate + H2O = (2E)-2-hydroxypenta-2,4-dienoate + fumarate + H(+)
